Caption: a Conventional indigoids production and dyeing process. b Glycosyltransferase- dependent biochemical protection strategy for indigo dyeing. TnaA, tryptophanase; MO, monooxygenase; UGT, glucosyltransferase; BGL, β-glucosidase. c Currently reported biosynthesis of 6,6′-DBI by two-pot two-step or one-pot two-step cascade using tryptophan as substrate. SttH, Trp 6-halogenase from Streptomyces toxytricini. d Scheme of the one-pot one-step cascade catalyzed by HLADH-mFMO and Bio-in-situ dyeing strategy developed in this work. HLADH, alcohol dehydrogenase from Horse liver; mFMO, flavin-containing monooxygenase from Methylophaga aminisulfidivorans
Paper: Engineering artificial biosynthetic pathway enables simultaneous production and in-situ bio-dyeing of indigoids for textiles. Qi Na, et al. Nat Commun. 2026;17(NA). PMC12858983, F1
Pathway figure: Scheme of the designed biosynthetic pathway for 6,6′-DBI through the one-pot one-step strategy
